# Carnitine Palmitoyl Transferase Deficiency I (SMP0000538, PW000514)

Organism: Homo sapiens
Category: Metabolite Pathway / Disease

## Summary
Carnitine palmitoyltransferase I deficiency, which is also known as CPT I deficiency, is a very rare inherited inborn error of metabolism (IEM) leading to muscle weakness. Fewer than 50 people have been identified with this condition. It is an autosomal recessive disorder associated with a mutation in the enzyme carnitine palmitoyltransferase I. Carnitine palmitoyltransferase I (CPT1) is also known as carnitine acyltransferase I (CAT1), CoA:carnitine acyl transferase (CCAT), or palmitoylCoA transferase I. CPT I is a mitochondrial enzyme. It is responsible for the formation of acylcarnitines by catalyzing the transfer of the acyl group of a long-chain fatty acyl-CoA from CoA to carnitine. Carnitine, a natural substance acquired mostly through the diet, is used by cells to process fats and produce energy. Defects in CPT I prevents the body from using certain fats for energy, particularly during periods of fasting. Affected individuals often have increased carnitine levels along with low blood sugar (hypoglycemia) and a low level of ketones (hypoketosis), which are produced during fat metabolism as an energy source. Together these signs are termed hypoketotic hypoglycemia. The condition's severity varies greatly among affected individuals and many of the signs and symptoms manifest during early childhood. People with CPT I deficiency can also have an enlarged liver (hepatomegaly) and liver malfunction. CPT I deficienct individuals are at risk for liver failure, nervous system damage, seizures, coma, and sudden death. Affected individuals should eat a high-carbohydrate, low-fat diet and avoid fasting.

## Steps
1. Lauroyl-CoA + electron-transfer flavoprotein => Reduced electron-transfer flavoprotein + (2E)-Tetradecenoyl-CoA; catalyst: Long-chain specific acyl-CoA dehydrogenase, mitochondrial (ACADL), Medium-chain specific acyl-CoA dehydrogenase, mitochondrial (ACADM); EC 1.3.8.7; in Mitochondrial Matrix
2. 3-Hydroxydodecanoyl-CoA => Water + (2E)-Tetradecenoyl-CoA; catalyst: Enoyl-CoA hydratase, mitochondrial (ECHS1); EC 4.2.1.17; in Mitochondrial Matrix
3. 3-Hydroxydodecanoyl-CoA + NAD <=> 3-Oxododecanoyl-CoA + NADH + Hydrogen Ion; catalyst: Trifunctional enzyme, mitochondrial (HADHA, HADHB); in Mitochondrial Matrix
4. Acetyl-CoA + Decanoyl-CoA => Coenzyme A + 3-Oxododecanoyl-CoA; catalyst: Acetyl-CoA acyltransferase (ACAA2); EC 2.3.1.16; in Mitochondrial Matrix
5. NAD + 3-Hydroxydecanoyl-CoA <=> 3-Oxodecanoyl-CoA + NADH + Hydrogen Ion; catalyst: Trifunctional enzyme, mitochondrial (HADHA, HADHB); in Mitochondrial Matrix
6. 3-Hydroxydecanoyl-CoA <=> (2E)-Decenoyl-CoA + Water; catalyst: Enoyl-CoA hydratase, mitochondrial (ECHS1); EC 4.2.1.17; in Mitochondrial Matrix
7. Acetyl-CoA + Octanoyl-CoA <=> Coenzyme A + 3-Oxodecanoyl-CoA; catalyst: Acetyl-CoA acyltransferase (ACAA2); EC 2.3.1.16; in Mitochondrial Matrix
8. 3-Hydroxyoctanoyl-CoA + NAD <=> NADH + 3-Oxooctanoyl-CoA + Hydrogen Ion; catalyst: Trifunctional enzyme, mitochondrial (HADHA, HADHB); in Mitochondrial Matrix
9. 3-Hydroxyoctanoyl-CoA <=> Water + (2E)-Octenoyl-CoA; catalyst: Enoyl-CoA hydratase, mitochondrial (ECHS1); EC 4.2.1.17; in Mitochondrial Matrix
10. Acetyl-CoA + Hexanoyl-CoA <=> Coenzyme A + 3-Oxooctanoyl-CoA; catalyst: Acetyl-CoA acyltransferase (ACAA2); EC 2.3.1.16; in Mitochondrial Matrix
11. 3-Hydroxyhexadecanoyl-CoA <=> (2E)-Hexadecenoyl-CoA + Water; catalyst: Enoyl-CoA hydratase, mitochondrial (ECHS1); EC 4.2.1.17; in Mitochondrial Matrix
12. Acetyl-CoA + Tetradecanoyl-CoA <=> Coenzyme A + 3-Oxohexadecanoyl-CoA; catalyst: Acetyl-CoA acyltransferase (ACAA2); EC 2.3.1.16; in Mitochondrial Matrix
13. 3-Hydroxyhexadecanoyl-CoA + NAD <=> 3-Oxohexadecanoyl-CoA + NADH + Hydrogen Ion; catalyst: Trifunctional enzyme, mitochondrial (HADHA, HADHB); in Mitochondrial Matrix
14. 3-Hydroxytetradecanoyl-CoA <=> Water + (2E)-Tetradecenoyl-CoA; catalyst: Enoyl-CoA hydratase, mitochondrial (ECHS1); EC 4.2.1.17; in Mitochondrial Matrix
15. Lauroyl-CoA + Acetyl-CoA => 3-Oxotetradecanoyl-CoA + Coenzyme A; catalyst: Acetyl-CoA acyltransferase (ACAA2); EC 2.3.1.16; in Mitochondrial Matrix
16. 3-Hydroxytetradecanoyl-CoA + NAD <=> 3-Oxotetradecanoyl-CoA + NADH + Hydrogen Ion; catalyst: Trifunctional enzyme, mitochondrial (HADHA, HADHB); in Mitochondrial Matrix
17. Glutaryl-CoA => Crotonoyl-CoA + Carbon dioxide; catalyst: Glutaryl-CoA dehydrogenase, mitochondrial (GCDH); EC 1.3.8.6; in Mitochondrial Matrix
18. Octanoyl-CoA + electron-transfer flavoprotein => Reduced electron-transfer flavoprotein + (2E)-Octenoyl-CoA; catalyst: Long-chain specific acyl-CoA dehydrogenase, mitochondrial (ACADL); EC 1.3.8.8; in Mitochondrial Matrix
19. Hexanoyl-CoA + electron-transfer flavoprotein => Reduced electron-transfer flavoprotein + (2E)-Hexenoyl-CoA; catalyst: Short/branched chain specific acyl-CoA dehydrogenase, mitochondrial (ACADSB), Short-chain specific acyl-CoA dehydrogenase, mitochondrial (ACADS), Long-chain specific acyl-CoA dehydrogenase, mitochondrial (ACADL), Medium-chain specific acyl-CoA dehydrogenase, mitochondrial (ACADM); EC 1.3.8.8; in Mitochondrial Matrix
20. electron-transfer flavoprotein + Decanoyl-CoA => (2E)-Decenoyl-CoA + Reduced electron-transfer flavoprotein; in Mitochondrial Matrix
21. Tetradecanoyl-CoA + electron-transfer flavoprotein => Reduced electron-transfer flavoprotein + (2E)-Tetradecenoyl-CoA; catalyst: Long-chain specific acyl-CoA dehydrogenase, mitochondrial (ACADL); EC 1.3.8.8; in Mitochondrial Matrix
22. Coenzyme A + Palmitic acid + Adenosine triphosphate => Adenosine monophosphate + Palmityl-CoA + Pyrophosphate; catalyst: Long-chain-fatty-acid--CoA ligase 1 (ACSL1); EC 6.2.1.3; in Mitochondrial Outer Membrane
23. electron-transfer flavoprotein [Mitochondrial Inner Membrane] + Palmityl-CoA [Mitochondrial Inner Membrane] => (2E)-Hexadecenoyl-CoA [Mitochondrial Matrix] + Reduced electron-transfer flavoprotein [Mitochondrial Matrix]; catalyst: Medium-chain specific acyl-CoA dehydrogenase, mitochondrial (ACADM) in Mitochondrial Matrix, Very long-chain specific acyl-CoA dehydrogenase, mitochondrial (ACADVL) in Mitochondrial Inner Membrane; EC 1.3.8.9
24. L-Carnitine + Palmityl-CoA <=> L-Palmitoylcarnitine + Coenzyme A; catalyst: Carnitine O-palmitoyltransferase 2, mitochondrial (CPT2), Carnitine O-palmitoyltransferase 1 (CPT1A) in Mitochondrial Outer Membrane; EC 2.3.1.21; in Mitochondrial Inner Membrane
25. Transport: L-Palmitoylcarnitine [Cytoplasm] => L-Palmitoylcarnitine [Mitochondrial Matrix]
26. 3-Hydroxybutyryl-CoA + NAD <=> Acetoacetyl-CoA + NADH + Hydrogen Ion; catalyst: Trifunctional enzyme, mitochondrial (HADHA, HADHB); in Mitochondrial Matrix
27. 3-Hydroxyhexanoyl-CoA <=> Water + (2E)-Hexenoyl-CoA; catalyst: Enoyl-CoA hydratase, mitochondrial (ECHS1); EC 4.2.1.17; in Mitochondrial Matrix
28. Acetyl-CoA + Butyryl-CoA => 3-Oxohexanoyl-CoA + Coenzyme A; catalyst: Acetyl-CoA acyltransferase (ACAA2); EC 2.3.1.16; in Mitochondrial Matrix
29. 3-Hydroxyhexanoyl-CoA + NAD <=> 3-Oxohexanoyl-CoA + NADH + Hydrogen Ion; catalyst: Trifunctional enzyme, mitochondrial (HADHA, HADHB); in Mitochondrial Matrix
30. electron-transfer flavoprotein + Butyryl-CoA <=> Crotonoyl-CoA + Reduced electron-transfer flavoprotein; catalyst: Medium-chain specific acyl-CoA dehydrogenase, mitochondrial (ACADM), Long-chain specific acyl-CoA dehydrogenase, mitochondrial (ACADL), Short/branched chain specific acyl-CoA dehydrogenase, mitochondrial (ACADSB); EC 1.3.8.8; in Mitochondrial Matrix
31. 3-Hydroxybutyryl-CoA <=> Crotonoyl-CoA + Water; catalyst: Enoyl-CoA hydratase, mitochondrial (ECHS1); EC 4.2.1.17; in Mitochondrial Matrix
32. 2 Acetyl-CoA <=> Acetoacetyl-CoA + Coenzyme A; catalyst: Acetyl-CoA acetyltransferase, mitochondrial (ACAT1); EC 2.3.1.9; in Mitochondrial Matrix

## Linked pathways
Glycerolipid Metabolism (SMP0000039) via Palmitic acid; Fatty Acid Elongation in Mitochondria (SMP0000054) via Palmitic acid; Phospholipid Biosynthesis (SMP0000025) via Palmitic acid

## Proteins
Trifunctional enzyme subunit alpha, mitochondrial (HADHA, P40939); Enoyl-CoA hydratase, mitochondrial (ECHS1, P30084); Medium-chain specific acyl-CoA dehydrogenase, mitochondrial (ACADM, P11310); Short-chain specific acyl-CoA dehydrogenase, mitochondrial (ACADS, P16219); 3-ketoacyl-CoA thiolase, mitochondrial (ACAA2, P42765); Acetyl-CoA acetyltransferase, mitochondrial (ACAT1, P24752); Carnitine O-palmitoyltransferase 1, liver isoform (CPT1A, P50416); Carnitine O-palmitoyltransferase 2, mitochondrial (CPT2, P23786); Long-chain-fatty-acid--CoA ligase 1 (ACSL1, P33121); Short/branched chain specific acyl-CoA dehydrogenase, mitochondrial (ACADSB, P45954); Trifunctional enzyme subunit beta, mitochondrial (HADHB, P55084); Very long-chain specific acyl-CoA dehydrogenase, mitochondrial (ACADVL, P49748); Glutaryl-CoA dehydrogenase, mitochondrial (GCDH, Q92947); Long-chain specific acyl-CoA dehydrogenase, mitochondrial (ACADL, P28330)

## Metabolites
(2E)-Decenoyl-CoA; (2E)-Hexadecenoyl-CoA; (2E)-Hexenoyl-CoA; (2E)-Octenoyl-CoA; (2E)-Tetradecenoyl-CoA; 3-Hydroxybutyryl-CoA; 3-Hydroxydecanoyl-CoA; 3-Hydroxydodecanoyl-CoA; 3-Hydroxyhexadecanoyl-CoA; 3-Hydroxyhexanoyl-CoA; 3-Hydroxyoctanoyl-CoA; 3-Hydroxytetradecanoyl-CoA; 3-Oxodecanoyl-CoA; 3-Oxododecanoyl-CoA; 3-Oxohexadecanoyl-CoA; 3-Oxohexanoyl-CoA; 3-Oxooctanoyl-CoA; 3-Oxotetradecanoyl-CoA; Acetoacetyl-CoA; Acetyl-CoA; Adenosine monophosphate; Adenosine triphosphate; Butyryl-CoA; Carbon dioxide; Coenzyme A; Crotonoyl-CoA; Decanoyl-CoA; Glutaryl-CoA; Hexanoyl-CoA; Hydrogen Ion; L-Carnitine; L-Palmitoylcarnitine; Lauroyl-CoA; NAD; NADH; Octanoyl-CoA; Palmitic acid; Palmityl-CoA; Pyrophosphate; Reduced electron-transfer flavoprotein; Tetradecanoyl-CoA; Water; electron-transfer flavoprotein

## References
PMID 9691089, PMID 16169268, PMID 19047759, PMID 9600456, PMID 1988962, PMID 1961767, PMID 9073515, PMID 25125611, PMID 26000322, PMID 8135828, PMID 7918661